1-deoxy-D-xylulose 5-phosphate biosynthesis in Paramagnetospirillum magneticum (strain ATCC 700264 / AMB-1) (Magnetospirillum magneticum)

Class: Metabolic intermediate biosynthesis

Sub-pathway: 1-deoxy-D-xylulose 5-phosphate from D-glyceraldehyde 3-phosphate and pyruvate
Step 1 of 1: 1-deoxy-D-xylulose-5-phosphate synthase, gene dxs (amb2904), UniProt Q2W367, EC 2.2.1.7
  D-glyceraldehyde 3-phosphate + pyruvate + H(+) = 1-deoxy-D-xylulose 5-phosphate + CO2 [RHEA:12605]
  Cofactors: Mg(2+), thiamine diphosphate
  Function: Catalyzes the acyloin condensation reaction between C atoms 2 and 3 of pyruvate and glyceraldehyde 3-phosphate to yield 1-deoxy-D-xylulose-5-phosphate (DXP).
  Evidence for the pathway: by sequence model
